Pathway figure: Proposed pathway for hexose metabolism of homofermentative lactic acid bacteria
Paper: Metabolic Engineering of Mannitol Production in Lactococcus lactis: Influence of Overexpression of Mannitol 1-Phosphate Dehydrogenase in Different Genetic Backgrounds. H. Wouter Wisselink, et al. Appl Environ Microbiol. 2004 Jul;70(7):4286-4292. PMC444806, F1

Caption: Proposed pathway for hexose metabolism of homofermentative lactic acid bacteria. (1) Phosphoenolpyruvate-dependent sugar phosphotransferase system (PTS). (2) Mannitol-specific PTS. (3) Phosphoglucose isomerase. (4) Mannitol 1-phosphate dehydrogenase. (5) Mannitol 1-phosphatase. (6) 6-Phosphofructokinase. (7) Fructose-diphosphatase. (8) Fructose 1,6-diphosphate aldolase. (9) Triosephosphate isomerase. (10) Glyceraldehyde 3-phosphate dehydrogenase and phosphoglycerate kinase. (11) Phosphoglyceromutase and enolase. (12) Pyruvate kinase. (13) Lactate dehydrogenase. (14) Pyruvate-formate lyase. (15) Acetaldehyde dehydrogenase and alcohol dehydrogenase. (16) Pyruvate dehydrogenase. (17) Acetate kinase. (18) α-Acetolactate synthase. (19) α-Acetolactate decarboxylase. (20) 2,3-Butanediol dehydrogenase.
